EIF2B3 (Homo sapiens): relations recorded in Comparative Toxicogenomics Database
This database curates links between chemicals and genes. Its gene-to-gene pairs are inferred by rule, often only because both genes are linked to the same chemical, so the cited papers may not show a direct effect.

EIF2B3 has its state changed by OGA.
EIF2B3 is affected by 17beta-estradiol [PMID 22574217]; 4,4'-sulfonyldiphenol [PMID 31601247]; Arsenic [PMID 25304211]; Resveratrol [PMID 23557933]; aflatoxin B1 [PMID 27153756]; all-trans-retinoic acid [PMID 33167477]; benzo[a]pyrene [PMID 20064835, 21715664, 27901495]; benzo[e]pyrene [PMID 30157460]; bisphenol A [PMID 29275510, 31601247, 37894381]; butanal [PMID 26079696]; cyclosporin A [PMID 20106945, 25562108]; dicrotophos [PMID 28302478]; diethylstilbestrol [PMID 36621641]; dioxygen [PMID 26516004]; enzyme inhibitor [PMID 23301498]; formaldehyde [PMID 23649840]; isotretinoin [PMID 20436886]; ivermectin [PMID 32959892]; methapyrilene [PMID 30157460]; microcystin RR [PMID 19111056]; sodium arsenite [PMID 30528433]; sunitinib [PMID 31533062].